# FADH2-dependent halogenase
KEGG ortholog K16033
Symbol: asm12

[Reactions catalysed]
- Proansamitocin <=> 19-Chloroproansamitocin (R09851)

[Pathways]
- Biosynthesis of ansamycins (map01051)
- Type I polyketide structures (map01052)
- Biosynthesis of secondary metabolites (map01110)

[Functional classification]
- KEGG Orthology (KO) > Brite Hierarchies > Protein families: metabolism > Polyketide biosynthesis proteins
- Polyketide biosynthesis proteins > Polyketide tailoring proteins > Halogenase

[References]
- Yu TW et al. The biosynthetic gene cluster of the maytansinoid antitumor agent ansamitocin from Actinosynnema pretiosum. Proc Natl Acad Sci U S A 99:7968-73 (2002) doi:10.1073/pnas.092697199
- Wu Y et al. Cloning and functional analysis of the naphthomycin biosynthetic gene cluster in Streptomyces sp. CS. Mol Biosyst 7:2459-69 (2011) doi:10.1039/c1mb05036b
